BioModels MODEL3632127506: Jablonsky2008_kinetic_model_of_dimeric_PSII (part 8 of 15)

Publication: PMID 18845578

This is a kinetic model of the dimeric photosystem II (PSII).
The model has partially based on the earlier model used for simulation of the flash-induced period-four damped oscillation of oxygen evolution and chlorophyll fluorescence (Jablonsky J and Lazar D (2008) Biophys J, 94: 2725-2736 pubmedID: 18178650 ). For short description of reactions and initial concentrations, see the notes in the model file. For explanation of the value of the rate constants, see: Lazar D (2003) J. theor. Biol. 220:469-503 pubmedID: 12623282 ; Jablonsky J and Lazar D, 2008 Biophys J, 94: 2725-2736 pubmedID: 18178650 and Jablonsky, Susila and Lazar, 2008, DOI: 10.1093/bioinformatics/btn530 pubmedID: 18845578 ).
In this model the hypothetic cooperation in the water splitting is considered as the cross-backward-oxidation of the P680 (in the PSII which is already in the S2-state) by [YZoxS1] (in the PSII in which the S1-S2 transition is not finished). The cooperation (between compartment1 = 1st PSII and compartment2 = 2nd PSII) is the best explanation of the second turnover of PSII induced by short flashes which is available now. We concluded that the double turnover of the PSII induced by short flashes is caused either by the cooperation in the water splitting or our knowledge of the main pathway of the electron transport through the PSII is incomplete and besides D1-Y161, other cofactor which enables oxidation of the special chlorophyll pair (P680), e.g., L-Y34, must be considered.
The oxygen signal in the model is defined as a maximum of the sum of concentrations of the model forms in the iS3Yp-state (handled in MATLAB). This version of model cannot be used for simulation of the chlorophyll fluorescence because for simplicity the reactions behind the loss of excited state are not considered.
The meaning of the particular letters in the model is as follows: P – P680 (special chlorophyll pair), H – pheophytin, A – QA (the first quinone electron acceptor), B – QB (the second quinone electron acceptor), PQ – oxidized plastoquinone molecules in the PQ pool, PQH – reduced and protonated PQ molecules in the PQ pool, Y/Yp – reduced/oxidized state of tyrosine 161-D1, YD/YDox – reduced/oxidized state of tyrosine 160-D2, Sn (n = 0, 1, 2, 3) – the S-states of oxygen evolving complex (OEC), iSn (n = 0, 1, 2, 3) – the intermediate S-states of OEC.
All reactions describing electron transport through PSII entered into the model are assumed to be first order reactions with respect to one reactant and are defined as mass action reactions. Cooperation between photosystem II within dimer in the water splitting is described by the second order kinetics. This approach shows that the second order kinetics used for description of oxidation of the tyrosine D1-Y161 in the multi-units PSII model can be in this case justified.
two compartments => two photosystems II connected by cooperation in the water splitting
initial conditions:
S1=100%,
YDox=89%
PHABm = 0.25
PHAB = 0.75
list of reactions (compartments 1 and 2):
R1-R144 ... excitation
R145- R180... charge separation_open
R181- R216... charge separation_closed
R217-R324 ... charge stabilisation
R325-R360 ... recombination PpHm (P680+pheophytin-)
R361-R396... recombination PpAm (P680+QA-)
R397-R399 ... recombination S2Am (S2-state of OEC and QA-)
R400-R471 ... electron transfer from QA to QB
R472-R543 ... electron transfer from QA to QB-
R544-R687 ... exchange of double reduced QB by free plastoquinone molecule from the PQ pool
R688 ... Ox/red PQ and PQH
R689-R700 ... reduction of Pp by Yz in S0
R701-R712 ... reduction of Pp by Yz in S1
R713-R724 ... reduction of Pp by Yz in S2
R725-R736 ... reduction of Pp by Yz in S3
R737-R784 ... formation of the intermediated S-states iS0,1,2, 3
R785-R832 ... electron donation from OEC to YZox during the S0->S1, S1->S2, S2->S3, S3->S0 transitions (Kok cycle)
R833-R850 ... YD oxidation by S3/S2 state of OEC; YDox reduction by S0 state of OEC
R1701-R1750 ... cooperation between 1st and 2nd PSII

725. R725_1_1: S3YPpHAB_1_1 [compartment_1_1] <=> S3YpPHAB_1_1 [compartment_1_1]
   rate = k1_725 * S3YPpHAB_1_1 - k2_725 * S3YpPHAB_1_1
   with k1_725 = 1.18e+07, k2_725 = 3.95e+06
726. R726_1_1: S3YPpHmAB_1_1 [compartment_1_1] <=> S3YpPHmAB_1_1 [compartment_1_1]
   rate = k1_726 * S3YPpHmAB_1_1 - k2_726 * S3YpPHmAB_1_1
   with k1_726 = 1.18e+07, k2_726 = 3.95e+06
727. R727_1_1: S3YPpHAmB_1_1 [compartment_1_1] <=> S3YpPHAmB_1_1 [compartment_1_1]
   rate = k1_727 * S3YPpHAmB_1_1 - k2_727 * S3YpPHAmB_1_1
   with k1_727 = 1.18e+07, k2_727 = 3.95e+06
728. R728_1_1: S3YPpHmAmB_1_1 [compartment_1_1] <=> S3YpPHmAmB_1_1 [compartment_1_1]
   rate = k1_728 * S3YPpHmAmB_1_1 - k2_728 * S3YpPHmAmB_1_1
   with k1_728 = 1.18e+07, k2_728 = 3.95e+06
729. R729_1_1: S3YPpHABm_1_1 [compartment_1_1] <=> S3YpPHABm_1_1 [compartment_1_1]
   rate = k1_729 * S3YPpHABm_1_1 - k2_729 * S3YpPHABm_1_1
   with k1_729 = 1.18e+07, k2_729 = 3.95e+06
730. R730_1_1: S3YPpHmABm_1_1 [compartment_1_1] <=> S3YpPHmABm_1_1 [compartment_1_1]
   rate = k1_730 * S3YPpHmABm_1_1 - k2_730 * S3YpPHmABm_1_1
   with k1_730 = 1.18e+07, k2_730 = 3.95e+06
731. R731_1_1: S3YPpHAmBm_1_1 [compartment_1_1] <=> S3YpPHAmBm_1_1 [compartment_1_1]
   rate = k1_731 * S3YPpHAmBm_1_1 - k2_731 * S3YpPHAmBm_1_1
   with k1_731 = 1.18e+07, k2_731 = 3.95e+06
732. R732_1_1: S3YPpHmAmBm_1_1 [compartment_1_1] <=> S3YpPHmAmBm_1_1 [compartment_1_1]
   rate = k1_732 * S3YPpHmAmBm_1_1 - k2_732 * S3YpPHmAmBm_1_1
   with k1_732 = 1.18e+07, k2_732 = 3.95e+06
733. R733_1_1: S3YPpHABmm_1_1 [compartment_1_1] <=> S3YpPHABmm_1_1 [compartment_1_1]
   rate = k1_733 * S3YPpHABmm_1_1 - k2_733 * S3YpPHABmm_1_1
   with k1_733 = 1.18e+07, k2_733 = 3.95e+06
734. R734_1_1: S3YPpHmABmm_1_1 [compartment_1_1] <=> S3YpPHmABmm_1_1 [compartment_1_1]
   rate = k1_734 * S3YPpHmABmm_1_1 - k2_734 * S3YpPHmABmm_1_1
   with k1_734 = 1.18e+07, k2_734 = 3.95e+06
735. R735_1_1: S3YPpHAmBmm_1_1 [compartment_1_1] <=> S3YpPHAmBmm_1_1 [compartment_1_1]
   rate = k1_735 * S3YPpHAmBmm_1_1 - k2_735 * S3YpPHAmBmm_1_1
   with k1_735 = 1.18e+07, k2_735 = 3.95e+06
736. R736_1_1: S3YPpHmAmBmm_1_1 [compartment_1_1] <=> S3YpPHmAmBmm_1_1 [compartment_1_1]
   rate = k1_736 * S3YPpHmAmBmm_1_1 - k2_736 * S3YpPHmAmBmm_1_1
   with k1_736 = 1.18e+07, k2_736 = 3.95e+06
737. R737_1_1: S0YpPHAB_1_1 [compartment_1_1] <=> iS0YpPHAB_1_1 [compartment_1_1]
   rate = k1_737 * S0YpPHAB_1_1 - k2_737 * iS0YpPHAB_1_1
   with k1_737 = 1.5e+06, k2_737 = 0
738. R738_1_1: S0YpPHmAB_1_1 [compartment_1_1] <=> iS0YpPHmAB_1_1 [compartment_1_1]
   rate = k1_738 * S0YpPHmAB_1_1 - k2_738 * iS0YpPHmAB_1_1
   with k1_738 = 1.5e+06, k2_738 = 0
739. R739_1_1: S0YpPHAmB_1_1 [compartment_1_1] <=> iS0YpPHAmB_1_1 [compartment_1_1]
   rate = k1_739 * S0YpPHAmB_1_1 - k2_739 * iS0YpPHAmB_1_1
   with k1_739 = 1.5e+06, k2_739 = 0
740. R740_1_1: S0YpPHmAmB_1_1 [compartment_1_1] <=> iS0YpPHmAmB_1_1 [compartment_1_1]
   rate = k1_740 * S0YpPHmAmB_1_1 - k2_740 * iS0YpPHmAmB_1_1
   with k1_740 = 1.5e+06, k2_740 = 0
741. R741_1_1: S0YpPHABm_1_1 [compartment_1_1] <=> iS0YpPHABm_1_1 [compartment_1_1]
   rate = k1_741 * S0YpPHABm_1_1 - k2_741 * iS0YpPHABm_1_1
   with k1_741 = 1.5e+06, k2_741 = 0
742. R742_1_1: S0YpPHmABm_1_1 [compartment_1_1] <=> iS0YpPHmABm_1_1 [compartment_1_1]
   rate = k1_742 * S0YpPHmABm_1_1 - k2_742 * iS0YpPHmABm_1_1
   with k1_742 = 1.5e+06, k2_742 = 0
743. R743_1_1: S0YpPHAmBm_1_1 [compartment_1_1] <=> iS0YpPHAmBm_1_1 [compartment_1_1]
   rate = k1_743 * S0YpPHAmBm_1_1 - k2_743 * iS0YpPHAmBm_1_1
   with k1_743 = 1.5e+06, k2_743 = 0
744. R744_1_1: S0YpPHmAmBm_1_1 [compartment_1_1] <=> iS0YpPHmAmBm_1_1 [compartment_1_1]
   rate = k1_744 * S0YpPHmAmBm_1_1 - k2_744 * iS0YpPHmAmBm_1_1
   with k1_744 = 1.5e+06, k2_744 = 0
745. R745_1_1: S0YpPHABmm_1_1 [compartment_1_1] <=> iS0YpPHABmm_1_1 [compartment_1_1]
   rate = k1_745 * S0YpPHABmm_1_1 - k2_745 * iS0YpPHABmm_1_1
   with k1_745 = 1.5e+06, k2_745 = 0
746. R746_1_1: S0YpPHmABmm_1_1 [compartment_1_1] <=> iS0YpPHmABmm_1_1 [compartment_1_1]
   rate = k1_746 * S0YpPHmABmm_1_1 - k2_746 * iS0YpPHmABmm_1_1
   with k1_746 = 1.5e+06, k2_746 = 0
747. R747_1_1: S0YpPHAmBmm_1_1 [compartment_1_1] <=> iS0YpPHAmBmm_1_1 [compartment_1_1]
   rate = k1_747 * S0YpPHAmBmm_1_1 - k2_747 * iS0YpPHAmBmm_1_1
   with k1_747 = 1.5e+06, k2_747 = 0
748. R748_1_1: S0YpPHmAmBmm_1_1 [compartment_1_1] <=> iS0YpPHmAmBmm_1_1 [compartment_1_1]
   rate = k1_748 * S0YpPHmAmBmm_1_1 - k2_748 * iS0YpPHmAmBmm_1_1
   with k1_748 = 1.5e+06, k2_748 = 0
749. R749_1_1: S1YpPHAB_1_1 [compartment_1_1] <=> iS1YpPHAB_1_1 [compartment_1_1]
   rate = k1_749 * S1YpPHAB_1_1 - k2_749 * iS1YpPHAB_1_1
   with k1_749 = 1.5e+06, k2_749 = 0
750. R750_1_1: S1YpPHmAB_1_1 [compartment_1_1] <=> iS1YpPHmAB_1_1 [compartment_1_1]
   rate = k1_750 * S1YpPHmAB_1_1 - k2_750 * iS1YpPHmAB_1_1
   with k1_750 = 1.5e+06, k2_750 = 0
751. R751_1_1: S1YpPHAmB_1_1 [compartment_1_1] <=> iS1YpPHAmB_1_1 [compartment_1_1]
   rate = k1_751 * S1YpPHAmB_1_1 - k2_751 * iS1YpPHAmB_1_1
   with k1_751 = 1.5e+06, k2_751 = 0
752. R752_1_1: S1YpPHmAmB_1_1 [compartment_1_1] <=> iS1YpPHmAmB_1_1 [compartment_1_1]
   rate = k1_752 * S1YpPHmAmB_1_1 - k2_752 * iS1YpPHmAmB_1_1
   with k1_752 = 1.5e+06, k2_752 = 0
753. R753_1_1: S1YpPHABm_1_1 [compartment_1_1] <=> iS1YpPHABm_1_1 [compartment_1_1]
   rate = k1_753 * S1YpPHABm_1_1 - k2_753 * iS1YpPHABm_1_1
   with k1_753 = 1.5e+06, k2_753 = 0
754. R754_1_1: S1YpPHmABm_1_1 [compartment_1_1] <=> iS1YpPHmABm_1_1 [compartment_1_1]
   rate = k1_754 * S1YpPHmABm_1_1 - k2_754 * iS1YpPHmABm_1_1
   with k1_754 = 1.5e+06, k2_754 = 0
755. R755_1_1: S1YpPHAmBm_1_1 [compartment_1_1] <=> iS1YpPHAmBm_1_1 [compartment_1_1]
   rate = k1_755 * S1YpPHAmBm_1_1 - k2_755 * iS1YpPHAmBm_1_1
   with k1_755 = 1.5e+06, k2_755 = 0
756. R756_1_1: S1YpPHmAmBm_1_1 [compartment_1_1] <=> iS1YpPHmAmBm_1_1 [compartment_1_1]
   rate = k1_756 * S1YpPHmAmBm_1_1 - k2_756 * iS1YpPHmAmBm_1_1
   with k1_756 = 1.5e+06, k2_756 = 0
757. R757_1_1: S1YpPHABmm_1_1 [compartment_1_1] <=> iS1YpPHABmm_1_1 [compartment_1_1]
   rate = k1_757 * S1YpPHABmm_1_1 - k2_757 * iS1YpPHABmm_1_1
   with k1_757 = 1.5e+06, k2_757 = 0
758. R758_1_1: S1YpPHmABmm_1_1 [compartment_1_1] <=> iS1YpPHmABmm_1_1 [compartment_1_1]
   rate = k1_758 * S1YpPHmABmm_1_1 - k2_758 * iS1YpPHmABmm_1_1
   with k1_758 = 1.5e+06, k2_758 = 0
759. R759_1_1: S1YpPHAmBmm_1_1 [compartment_1_1] <=> iS1YpPHAmBmm_1_1 [compartment_1_1]
   rate = k1_759 * S1YpPHAmBmm_1_1 - k2_759 * iS1YpPHAmBmm_1_1
   with k1_759 = 1.5e+06, k2_759 = 0
760. R760_1_1: S1YpPHmAmBmm_1_1 [compartment_1_1] <=> iS1YpPHmAmBmm_1_1 [compartment_1_1]
   rate = k1_760 * S1YpPHmAmBmm_1_1 - k2_760 * iS1YpPHmAmBmm_1_1
   with k1_760 = 1.5e+06, k2_760 = 0
761. R761_1_1: S2YpPHAB_1_1 [compartment_1_1] <=> iS2YpPHAB_1_1 [compartment_1_1]
   rate = k1_761 * S2YpPHAB_1_1 - k2_761 * iS2YpPHAB_1_1
   with k1_761 = 1.5e+06, k2_761 = 0
762. R762_1_1: S2YpPHmAB_1_1 [compartment_1_1] <=> iS2YpPHmAB_1_1 [compartment_1_1]
   rate = k1_762 * S2YpPHmAB_1_1 - k2_762 * iS2YpPHmAB_1_1
   with k1_762 = 1.5e+06, k2_762 = 0
763. R763_1_1: S2YpPHAmB_1_1 [compartment_1_1] <=> iS2YpPHAmB_1_1 [compartment_1_1]
   rate = k1_763 * S2YpPHAmB_1_1 - k2_763 * iS2YpPHAmB_1_1
   with k1_763 = 1.5e+06, k2_763 = 0
764. R764_1_1: S2YpPHmAmB_1_1 [compartment_1_1] <=> iS2YpPHmAmB_1_1 [compartment_1_1]
   rate = k1_764 * S2YpPHmAmB_1_1 - k2_764 * iS2YpPHmAmB_1_1
   with k1_764 = 1.5e+06, k2_764 = 0
765. R765_1_1: S2YpPHABm_1_1 [compartment_1_1] <=> iS2YpPHABm_1_1 [compartment_1_1]
   rate = k1_765 * S2YpPHABm_1_1 - k2_765 * iS2YpPHABm_1_1
   with k1_765 = 1.5e+06, k2_765 = 0
766. R766_1_1: S2YpPHmABm_1_1 [compartment_1_1] <=> iS2YpPHmABm_1_1 [compartment_1_1]
   rate = k1_766 * S2YpPHmABm_1_1 - k2_766 * iS2YpPHmABm_1_1
   with k1_766 = 1.5e+06, k2_766 = 0
767. R767_1_1: S2YpPHAmBm_1_1 [compartment_1_1] <=> iS2YpPHAmBm_1_1 [compartment_1_1]
   rate = k1_767 * S2YpPHAmBm_1_1 - k2_767 * iS2YpPHAmBm_1_1
   with k1_767 = 1.5e+06, k2_767 = 0
768. R768_1_1: S2YpPHmAmBm_1_1 [compartment_1_1] <=> iS2YpPHmAmBm_1_1 [compartment_1_1]
   rate = k1_768 * S2YpPHmAmBm_1_1 - k2_768 * iS2YpPHmAmBm_1_1
   with k1_768 = 1.5e+06, k2_768 = 0
769. R769_1_1: S2YpPHABmm_1_1 [compartment_1_1] <=> iS2YpPHABmm_1_1 [compartment_1_1]
   rate = k1_769 * S2YpPHABmm_1_1 - k2_769 * iS2YpPHABmm_1_1
   with k1_769 = 1.5e+06, k2_769 = 0
770. R770_1_1: S2YpPHmABmm_1_1 [compartment_1_1] <=> iS2YpPHmABmm_1_1 [compartment_1_1]
   rate = k1_770 * S2YpPHmABmm_1_1 - k2_770 * iS2YpPHmABmm_1_1
   with k1_770 = 1.5e+06, k2_770 = 0
771. R771_1_1: S2YpPHAmBmm_1_1 [compartment_1_1] <=> iS2YpPHAmBmm_1_1 [compartment_1_1]
   rate = k1_771 * S2YpPHAmBmm_1_1 - k2_771 * iS2YpPHAmBmm_1_1
   with k1_771 = 1.5e+06, k2_771 = 0
772. R772_1_1: S2YpPHmAmBmm_1_1 [compartment_1_1] <=> iS2YpPHmAmBmm_1_1 [compartment_1_1]
   rate = k1_772 * S2YpPHmAmBmm_1_1 - k2_772 * iS2YpPHmAmBmm_1_1
   with k1_772 = 1.5e+06, k2_772 = 0
773. R773_1_1: S3YpPHAB_1_1 [compartment_1_1] <=> iS3YpPHAB_1_1 [compartment_1_1]
   rate = k1_773 * S3YpPHAB_1_1 - k2_773 * iS3YpPHAB_1_1
   with k1_773 = 1.5e+06, k2_773 = 0
774. R774_1_1: S3YpPHmAB_1_1 [compartment_1_1] <=> iS3YpPHmAB_1_1 [compartment_1_1]
   rate = k1_774 * S3YpPHmAB_1_1 - k2_774 * iS3YpPHmAB_1_1
   with k1_774 = 1.5e+06, k2_774 = 0
775. R775_1_1: S3YpPHAmB_1_1 [compartment_1_1] <=> iS3YpPHAmB_1_1 [compartment_1_1]
   rate = k1_775 * S3YpPHAmB_1_1 - k2_775 * iS3YpPHAmB_1_1
   with k1_775 = 1.5e+06, k2_775 = 0
776. R776_1_1: S3YpPHmAmB_1_1 [compartment_1_1] <=> iS3YpPHmAmB_1_1 [compartment_1_1]
   rate = k1_776 * S3YpPHmAmB_1_1 - k2_776 * iS3YpPHmAmB_1_1
   with k1_776 = 1.5e+06, k2_776 = 0
777. R777_1_1: S3YpPHABm_1_1 [compartment_1_1] <=> iS3YpPHABm_1_1 [compartment_1_1]
   rate = k1_777 * S3YpPHABm_1_1 - k2_777 * iS3YpPHABm_1_1
   with k1_777 = 1.5e+06, k2_777 = 0
778. R778_1_1: S3YpPHmABm_1_1 [compartment_1_1] <=> iS3YpPHmABm_1_1 [compartment_1_1]
   rate = k1_778 * S3YpPHmABm_1_1 - k2_778 * iS3YpPHmABm_1_1
   with k1_778 = 1.5e+06, k2_778 = 0
779. R779_1_1: S3YpPHAmBm_1_1 [compartment_1_1] <=> iS3YpPHAmBm_1_1 [compartment_1_1]
   rate = k1_779 * S3YpPHAmBm_1_1 - k2_779 * iS3YpPHAmBm_1_1
   with k1_779 = 1.5e+06, k2_779 = 0
780. R780_1_1: S3YpPHmAmBm_1_1 [compartment_1_1] <=> iS3YpPHmAmBm_1_1 [compartment_1_1]
   rate = k1_780 * S3YpPHmAmBm_1_1 - k2_780 * iS3YpPHmAmBm_1_1
   with k1_780 = 1.5e+06, k2_780 = 0
781. R781_1_1: S3YpPHABmm_1_1 [compartment_1_1] <=> iS3YpPHABmm_1_1 [compartment_1_1]
   rate = k1_781 * S3YpPHABmm_1_1 - k2_781 * iS3YpPHABmm_1_1
   with k1_781 = 1.5e+06, k2_781 = 0
782. R782_1_1: S3YpPHmABmm_1_1 [compartment_1_1] <=> iS3YpPHmABmm_1_1 [compartment_1_1]
   rate = k1_782 * S3YpPHmABmm_1_1 - k2_782 * iS3YpPHmABmm_1_1
   with k1_782 = 1.5e+06, k2_782 = 0
783. R783_1_1: S3YpPHAmBmm_1_1 [compartment_1_1] <=> iS3YpPHAmBmm_1_1 [compartment_1_1]
   rate = k1_783 * S3YpPHAmBmm_1_1 - k2_783 * iS3YpPHAmBmm_1_1
   with k1_783 = 1.5e+06, k2_783 = 0
784. R784_1_1: S3YpPHmAmBmm_1_1 [compartment_1_1] <=> iS3YpPHmAmBmm_1_1 [compartment_1_1]
   rate = k1_784 * S3YpPHmAmBmm_1_1 - k2_784 * iS3YpPHmAmBmm_1_1
   with k1_784 = 1.5e+06, k2_784 = 0
785. R785_1_1: iS0YpPHAB_1_1 [compartment_1_1] <=> S1YPHAB_1_1 [compartment_1_1]
   rate = k1_785 * iS0YpPHAB_1_1 - k2_785 * S1YPHAB_1_1
   with k1_785 = 20000, k2_785 = 0
786. R786_1_1: iS0YpPHmAB_1_1 [compartment_1_1] <=> S1YPHmAB_1_1 [compartment_1_1]
   rate = k1_786 * iS0YpPHmAB_1_1 - k2_786 * S1YPHmAB_1_1
   with k1_786 = 20000, k2_786 = 0
787. R787_1_1: iS0YpPHAmB_1_1 [compartment_1_1] <=> S1YPHAmB_1_1 [compartment_1_1]
   rate = k1_787 * iS0YpPHAmB_1_1 - k2_787 * S1YPHAmB_1_1
   with k1_787 = 20000, k2_787 = 0
788. R788_1_1: iS0YpPHmAmB_1_1 [compartment_1_1] <=> S1YPHmAmB_1_1 [compartment_1_1]
   rate = k1_788 * iS0YpPHmAmB_1_1 - k2_788 * S1YPHmAmB_1_1
   with k1_788 = 20000, k2_788 = 0
789. R789_1_1: iS0YpPHABm_1_1 [compartment_1_1] <=> S1YPHABm_1_1 [compartment_1_1]
   rate = k1_789 * iS0YpPHABm_1_1 - k2_789 * S1YPHABm_1_1
   with k1_789 = 20000, k2_789 = 0
790. R790_1_1: iS0YpPHmABm_1_1 [compartment_1_1] <=> S1YPHmABm_1_1 [compartment_1_1]
   rate = k1_790 * iS0YpPHmABm_1_1 - k2_790 * S1YPHmABm_1_1
   with k1_790 = 20000, k2_790 = 0
791. R791_1_1: iS0YpPHAmBm_1_1 [compartment_1_1] <=> S1YPHAmBm_1_1 [compartment_1_1]
   rate = k1_791 * iS0YpPHAmBm_1_1 - k2_791 * S1YPHAmBm_1_1
   with k1_791 = 20000, k2_791 = 0
792. R792_1_1: iS0YpPHmAmBm_1_1 [compartment_1_1] <=> S1YPHmAmBm_1_1 [compartment_1_1]
   rate = k1_792 * iS0YpPHmAmBm_1_1 - k2_792 * S1YPHmAmBm_1_1
   with k1_792 = 20000, k2_792 = 0
793. R793_1_1: iS0YpPHABmm_1_1 [compartment_1_1] <=> S1YPHABmm_1_1 [compartment_1_1]
   rate = k1_793 * iS0YpPHABmm_1_1 - k2_793 * S1YPHABmm_1_1
   with k1_793 = 20000, k2_793 = 0
794. R794_1_1: iS0YpPHmABmm_1_1 [compartment_1_1] <=> S1YPHmABmm_1_1 [compartment_1_1]
   rate = k1_794 * iS0YpPHmABmm_1_1 - k2_794 * S1YPHmABmm_1_1
   with k1_794 = 20000, k2_794 = 0
795. R795_1_1: iS0YpPHAmBmm_1_1 [compartment_1_1] <=> S1YPHAmBmm_1_1 [compartment_1_1]
   rate = k1_795 * iS0YpPHAmBmm_1_1 - k2_795 * S1YPHAmBmm_1_1
   with k1_795 = 20000, k2_795 = 0
796. R796_1_1: iS0YpPHmAmBmm_1_1 [compartment_1_1] <=> S1YPHmAmBmm_1_1 [compartment_1_1]
   rate = k1_796 * iS0YpPHmAmBmm_1_1 - k2_796 * S1YPHmAmBmm_1_1
   with k1_796 = 20000, k2_796 = 0
797. R797_1_1: iS1YpPHAB_1_1 [compartment_1_1] <=> S2YPHAB_1_1 [compartment_1_1]
   rate = k1_797 * iS1YpPHAB_1_1 - k2_797 * S2YPHAB_1_1
   with k1_797 = 10000, k2_797 = 0
798. R798_1_1: iS1YpPHmAB_1_1 [compartment_1_1] <=> S2YPHmAB_1_1 [compartment_1_1]
   rate = k1_798 * iS1YpPHmAB_1_1 - k2_798 * S2YPHmAB_1_1
   with k1_798 = 10000, k2_798 = 0
799. R799_1_1: iS1YpPHAmB_1_1 [compartment_1_1] <=> S2YPHAmB_1_1 [compartment_1_1]
   rate = k1_799 * iS1YpPHAmB_1_1 - k2_799 * S2YPHAmB_1_1
   with k1_799 = 10000, k2_799 = 0
800. R800_1_1: iS1YpPHmAmB_1_1 [compartment_1_1] <=> S2YPHmAmB_1_1 [compartment_1_1]
   rate = k1_800 * iS1YpPHmAmB_1_1 - k2_800 * S2YPHmAmB_1_1
   with k1_800 = 10000, k2_800 = 0
801. R801_1_1: iS1YpPHABm_1_1 [compartment_1_1] <=> S2YPHABm_1_1 [compartment_1_1]
   rate = k1_801 * iS1YpPHABm_1_1 - k2_801 * S2YPHABm_1_1
   with k1_801 = 10000, k2_801 = 0
802. R802_1_1: iS1YpPHmABm_1_1 [compartment_1_1] <=> S2YPHmABm_1_1 [compartment_1_1]
   rate = k1_802 * iS1YpPHmABm_1_1 - k2_802 * S2YPHmABm_1_1
   with k1_802 = 10000, k2_802 = 0
803. R803_1_1: iS1YpPHAmBm_1_1 [compartment_1_1] <=> S2YPHAmBm_1_1 [compartment_1_1]
   rate = k1_803 * iS1YpPHAmBm_1_1 - k2_803 * S2YPHAmBm_1_1
   with k1_803 = 10000, k2_803 = 0
804. R804_1_1: iS1YpPHmAmBm_1_1 [compartment_1_1] <=> S2YPHmAmBm_1_1 [compartment_1_1]
   rate = k1_804 * iS1YpPHmAmBm_1_1 - k2_804 * S2YPHmAmBm_1_1
   with k1_804 = 10000, k2_804 = 0
805. R805_1_1: iS1YpPHABmm_1_1 [compartment_1_1] <=> S2YPHABmm_1_1 [compartment_1_1]
   rate = k1_805 * iS1YpPHABmm_1_1 - k2_805 * S2YPHABmm_1_1
   with k1_805 = 10000, k2_805 = 0
806. R806_1_1: iS1YpPHmABmm_1_1 [compartment_1_1] <=> S2YPHmABmm_1_1 [compartment_1_1]
   rate = k1_806 * iS1YpPHmABmm_1_1 - k2_806 * S2YPHmABmm_1_1
   with k1_806 = 10000, k2_806 = 0
807. R807_1_1: iS1YpPHAmBmm_1_1 [compartment_1_1] <=> S2YPHAmBmm_1_1 [compartment_1_1]
   rate = k1_807 * iS1YpPHAmBmm_1_1 - k2_807 * S2YPHAmBmm_1_1
   with k1_807 = 10000, k2_807 = 0
808. R808_1_1: iS1YpPHmAmBmm_1_1 [compartment_1_1] <=> S2YPHmAmBmm_1_1 [compartment_1_1]
   rate = k1_808 * iS1YpPHmAmBmm_1_1 - k2_808 * S2YPHmAmBmm_1_1
   with k1_808 = 10000, k2_808 = 0
809. R809_1_1: iS2YpPHAB_1_1 [compartment_1_1] <=> S3YPHAB_1_1 [compartment_1_1]
   rate = k1_809 * iS2YpPHAB_1_1 - k2_809 * S3YPHAB_1_1
   with k1_809 = 3330, k2_809 = 0
810. R810_1_1: iS2YpPHmAB_1_1 [compartment_1_1] <=> S3YPHmAB_1_1 [compartment_1_1]
   rate = k1_810 * iS2YpPHmAB_1_1 - k2_810 * S3YPHmAB_1_1
   with k1_810 = 3330, k2_810 = 0
811. R811_1_1: iS2YpPHAmB_1_1 [compartment_1_1] <=> S3YPHAmB_1_1 [compartment_1_1]
   rate = k1_811 * iS2YpPHAmB_1_1 - k2_811 * S3YPHAmB_1_1
   with k1_811 = 3330, k2_811 = 0
812. R812_1_1: iS2YpPHmAmB_1_1 [compartment_1_1] <=> S3YPHmAmB_1_1 [compartment_1_1]
   rate = k1_812 * iS2YpPHmAmB_1_1 - k2_812 * S3YPHmAmB_1_1
   with k1_812 = 3330, k2_812 = 0
813. R813_1_1: iS2YpPHABm_1_1 [compartment_1_1] <=> S3YPHABm_1_1 [compartment_1_1]
   rate = k1_813 * iS2YpPHABm_1_1 - k2_813 * S3YPHABm_1_1
   with k1_813 = 3330, k2_813 = 0
814. R814_1_1: iS2YpPHmABm_1_1 [compartment_1_1] <=> S3YPHmABm_1_1 [compartment_1_1]
   rate = k1_814 * iS2YpPHmABm_1_1 - k2_814 * S3YPHmABm_1_1
   with k1_814 = 3330, k2_814 = 0
815. R815_1_1: iS2YpPHAmBm_1_1 [compartment_1_1] <=> S3YPHAmBm_1_1 [compartment_1_1]
   rate = k1_815 * iS2YpPHAmBm_1_1 - k2_815 * S3YPHAmBm_1_1
   with k1_815 = 3330, k2_815 = 0
816. R816_1_1: iS2YpPHmAmBm_1_1 [compartment_1_1] <=> S3YPHmAmBm_1_1 [compartment_1_1]
   rate = k1_816 * iS2YpPHmAmBm_1_1 - k2_816 * S3YPHmAmBm_1_1
   with k1_816 = 3330, k2_816 = 0
817. R817_1_1: iS2YpPHABmm_1_1 [compartment_1_1] <=> S3YPHABmm_1_1 [compartment_1_1]
   rate = k1_817 * iS2YpPHABmm_1_1 - k2_817 * S3YPHABmm_1_1
   with k1_817 = 3330, k2_817 = 0
818. R818_1_1: iS2YpPHmABmm_1_1 [compartment_1_1] <=> S3YPHmABmm_1_1 [compartment_1_1]
   rate = k1_818 * iS2YpPHmABmm_1_1 - k2_818 * S3YPHmABmm_1_1
   with k1_818 = 3330, k2_818 = 0
819. R819_1_1: iS2YpPHAmBmm_1_1 [compartment_1_1] <=> S3YPHAmBmm_1_1 [compartment_1_1]
   rate = k1_819 * iS2YpPHAmBmm_1_1 - k2_819 * S3YPHAmBmm_1_1
   with k1_819 = 3330, k2_819 = 0
820. R820_1_1: iS2YpPHmAmBmm_1_1 [compartment_1_1] <=> S3YPHmAmBmm_1_1 [compartment_1_1]
   rate = k1_820 * iS2YpPHmAmBmm_1_1 - k2_820 * S3YPHmAmBmm_1_1
   with k1_820 = 3330, k2_820 = 0
821. R821_1_1: iS3YpPHAB_1_1 [compartment_1_1] <=> S0YPHAB_1_1 [compartment_1_1]
   rate = k1_821 * iS3YpPHAB_1_1 - k2_821 * S0YPHAB_1_1
   with k1_821 = 1000, k2_821 = 0
822. R822_1_1: iS3YpPHmAB_1_1 [compartment_1_1] <=> S0YPHmAB_1_1 [compartment_1_1]
   rate = k1_822 * iS3YpPHmAB_1_1 - k2_822 * S0YPHmAB_1_1
   with k1_822 = 1000, k2_822 = 0
823. R823_1_1: iS3YpPHAmB_1_1 [compartment_1_1] <=> S0YPHAmB_1_1 [compartment_1_1]
   rate = k1_823 * iS3YpPHAmB_1_1 - k2_823 * S0YPHAmB_1_1
   with k1_823 = 1000, k2_823 = 0
824. R824_1_1: iS3YpPHmAmB_1_1 [compartment_1_1] <=> S0YPHmAmB_1_1 [compartment_1_1]
   rate = k1_824 * iS3YpPHmAmB_1_1 - k2_824 * S0YPHmAmB_1_1
   with k1_824 = 1000, k2_824 = 0
825. R825_1_1: iS3YpPHABm_1_1 [compartment_1_1] <=> S0YPHABm_1_1 [compartment_1_1]
   rate = k1_825 * iS3YpPHABm_1_1 - k2_825 * S0YPHABm_1_1
   with k1_825 = 1000, k2_825 = 0
826. R826_1_1: iS3YpPHmABm_1_1 [compartment_1_1] <=> S0YPHmABm_1_1 [compartment_1_1]
   rate = k1_826 * iS3YpPHmABm_1_1 - k2_826 * S0YPHmABm_1_1
   with k1_826 = 1000, k2_826 = 0
827. R827_1_1: iS3YpPHAmBm_1_1 [compartment_1_1] <=> S0YPHAmBm_1_1 [compartment_1_1]
   rate = k1_827 * iS3YpPHAmBm_1_1 - k2_827 * S0YPHAmBm_1_1
   with k1_827 = 1000, k2_827 = 0
828. R828_1_1: iS3YpPHmAmBm_1_1 [compartment_1_1] <=> S0YPHmAmBm_1_1 [compartment_1_1]
   rate = k1_828 * iS3YpPHmAmBm_1_1 - k2_828 * S0YPHmAmBm_1_1
   with k1_828 = 1000, k2_828 = 0
829. R829_1_1: iS3YpPHABmm_1_1 [compartment_1_1] <=> S0YPHABmm_1_1 [compartment_1_1]
   rate = k1_829 * iS3YpPHABmm_1_1 - k2_829 * S0YPHABmm_1_1
   with k1_829 = 1000, k2_829 = 0
830. R830_1_1: iS3YpPHmABmm_1_1 [compartment_1_1] <=> S0YPHmABmm_1_1 [compartment_1_1]
   rate = k1_830 * iS3YpPHmABmm_1_1 - k2_830 * S0YPHmABmm_1_1
   with k1_830 = 1000, k2_830 = 0
831. R831_1_1: iS3YpPHAmBmm_1_1 [compartment_1_1] <=> S0YPHAmBmm_1_1 [compartment_1_1]
   rate = k1_831 * iS3YpPHAmBmm_1_1 - k2_831 * S0YPHAmBmm_1_1
   with k1_831 = 1000, k2_831 = 0
832. R832_1_1: iS3YpPHmAmBmm_1_1 [compartment_1_1] <=> S0YPHmAmBmm_1_1 [compartment_1_1]
   rate = k1_832 * iS3YpPHmAmBmm_1_1 - k2_832 * S0YPHmAmBmm_1_1
   with k1_832 = 1000, k2_832 = 0
833. R833_1_1: S3YPHAB_1_1 [compartment_1_1] + YD_1_1 [compartment_1_1] <=> S2YPHAB_1_1 [compartment_1_1] + YDox_1_1 [compartment_1_1]
   rate = k1_833 * S3YPHAB_1_1 * YD_1_1 - k2_833 * S2YPHAB_1_1 * YDox_1_1
   with k1_833 = 1.25, k2_833 = 0
834. R834_1_1: S3YPHAmB_1_1 [compartment_1_1] + YD_1_1 [compartment_1_1] <=> S2YPHAmB_1_1 [compartment_1_1] + YDox_1_1 [compartment_1_1]
   rate = k1_834 * S3YPHAmB_1_1 * YD_1_1 - k2_834 * S2YPHAmB_1_1 * YDox_1_1
   with k1_834 = 1.25, k2_834 = 0
835. R835_1_1: S3YPHABm_1_1 [compartment_1_1] + YD_1_1 [compartment_1_1] <=> S2YPHABm_1_1 [compartment_1_1] + YDox_1_1 [compartment_1_1]
   rate = k1_835 * S3YPHABm_1_1 * YD_1_1 - k2_835 * S2YPHABm_1_1 * YDox_1_1
   with k1_835 = 1.25, k2_835 = 0
836. R836_1_1: S3YPHAmBm_1_1 [compartment_1_1] + YD_1_1 [compartment_1_1] <=> S2YPHAmBm_1_1 [compartment_1_1] + YDox_1_1 [compartment_1_1]
   rate = k1_836 * S3YPHAmBm_1_1 * YD_1_1 - k2_836 * S2YPHAmBm_1_1 * YDox_1_1
   with k1_836 = 1.25, k2_836 = 0
837. R837_1_1: S3YPHABmm_1_1 [compartment_1_1] + YD_1_1 [compartment_1_1] <=> S2YPHABmm_1_1 [compartment_1_1] + YDox_1_1 [compartment_1_1]
   rate = k1_837 * S3YPHABmm_1_1 * YD_1_1 - k2_837 * S2YPHABmm_1_1 * YDox_1_1
   with k1_837 = 1.25, k2_837 = 0
838. R838_1_1: S3YPHAmBmm_1_1 [compartment_1_1] + YD_1_1 [compartment_1_1] <=> S2YPHAmBmm_1_1 [compartment_1_1] + YDox_1_1 [compartment_1_1]
   rate = k1_838 * S3YPHAmBmm_1_1 * YD_1_1 - k2_838 * S2YPHAmBmm_1_1 * YDox_1_1
   with k1_838 = 1.25, k2_838 = 0
839. R839_1_1: S2YPHAB_1_1 [compartment_1_1] + YD_1_1 [compartment_1_1] <=> S1YPHAB_1_1 [compartment_1_1] + YDox_1_1 [compartment_1_1]
   rate = k1_839 * S2YPHAB_1_1 * YD_1_1 - k2_839 * S1YPHAB_1_1 * YDox_1_1
   with k1_839 = 2.14, k2_839 = 0
840. R840_1_1: S2YPHAmB_1_1 [compartment_1_1] + YD_1_1 [compartment_1_1] <=> S1YPHAmB_1_1 [compartment_1_1] + YDox_1_1 [compartment_1_1]
   rate = k1_840 * S2YPHAmB_1_1 * YD_1_1 - k2_840 * S1YPHAmB_1_1 * YDox_1_1
   with k1_840 = 2.14, k2_840 = 0
841. R841_1_1: S2YPHABm_1_1 [compartment_1_1] + YD_1_1 [compartment_1_1] <=> S1YPHABm_1_1 [compartment_1_1] + YDox_1_1 [compartment_1_1]
   rate = k1_841 * S2YPHABm_1_1 * YD_1_1 - k2_841 * S1YPHABm_1_1 * YDox_1_1
   with k1_841 = 2.14, k2_841 = 0
842. R842_1_1: S2YPHAmBm_1_1 [compartment_1_1] + YD_1_1 [compartment_1_1] <=> S1YPHAmBm_1_1 [compartment_1_1] + YDox_1_1 [compartment_1_1]
   rate = k1_842 * S2YPHAmBm_1_1 * YD_1_1 - k2_842 * S1YPHAmBm_1_1 * YDox_1_1
   with k1_842 = 2.14, k2_842 = 0
843. R843_1_1: S2YPHABmm_1_1 [compartment_1_1] + YD_1_1 [compartment_1_1] <=> S1YPHABmm_1_1 [compartment_1_1] + YDox_1_1 [compartment_1_1]
   rate = k1_843 * S2YPHABmm_1_1 * YD_1_1 - k2_843 * S1YPHABmm_1_1 * YDox_1_1
   with k1_843 = 2.14, k2_843 = 0
844. R844_1_1: S2YPHAmBmm_1_1 [compartment_1_1] + YD_1_1 [compartment_1_1] <=> S1YPHAmBmm_1_1 [compartment_1_1] + YDox_1_1 [compartment_1_1]
   rate = k1_844 * S2YPHAmBmm_1_1 * YD_1_1 - k2_844 * S1YPHAmBmm_1_1 * YDox_1_1
   with k1_844 = 2.14, k2_844 = 0
845. R845_1_1: S0YPHAB_1_1 [compartment_1_1] + YDox_1_1 [compartment_1_1] <=> S1YPHAB_1_1 [compartment_1_1] + YD_1_1 [compartment_1_1]
   rate = k1_845 * S0YPHAB_1_1 * YDox_1_1 - k2_845 * S1YPHAB_1_1 * YD_1_1
   with k1_845 = 0.00037, k2_845 = 0
846. R846_1_1: S0YPHAmB_1_1 [compartment_1_1] + YDox_1_1 [compartment_1_1] <=> S1YPHAmB_1_1 [compartment_1_1] + YD_1_1 [compartment_1_1]
   rate = k1_846 * S0YPHAmB_1_1 * YDox_1_1 - k2_846 * S1YPHAmB_1_1 * YD_1_1
   with k1_846 = 0.00037, k2_846 = 0
847. R847_1_1: S0YPHABm_1_1 [compartment_1_1] + YDox_1_1 [compartment_1_1] <=> S1YPHABm_1_1 [compartment_1_1] + YD_1_1 [compartment_1_1]
   rate = k1_847 * S0YPHABm_1_1 * YDox_1_1 - k2_847 * S1YPHABm_1_1 * YD_1_1
   with k1_847 = 0.00037, k2_847 = 0
848. R848_1_1: S0YPHAmBm_1_1 [compartment_1_1] + YDox_1_1 [compartment_1_1] <=> S1YPHAmBm_1_1 [compartment_1_1] + YD_1_1 [compartment_1_1]
   rate = k1_848 * S0YPHAmBm_1_1 * YDox_1_1 - k2_848 * S1YPHAmBm_1_1 * YD_1_1
   with k1_848 = 0.00037, k2_848 = 0
849. R849_1_1: S0YPHABmm_1_1 [compartment_1_1] + YDox_1_1 [compartment_1_1] <=> S1YPHABmm_1_1 [compartment_1_1] + YD_1_1 [compartment_1_1]
   rate = k1_849 * S0YPHABmm_1_1 * YDox_1_1 - k2_849 * S1YPHABmm_1_1 * YD_1_1
   with k1_849 = 0.00037, k2_849 = 0
850. R850_1_1: S0YPHAmBmm_1_1 [compartment_1_1] + YDox_1_1 [compartment_1_1] <=> S1YPHAmBmm_1_1 [compartment_1_1] + YD_1_1 [compartment_1_1]
   rate = k1_850 * S0YPHAmBmm_1_1 * YDox_1_1 - k2_850 * S1YPHAmBmm_1_1 * YD_1_1
   with k1_850 = 0.00037, k2_850 = 0
851. R1_1_2: S0YPHAB_1_2 [compartment_1_2] <=> S0YPeHAB_1_2 [compartment_1_2]
   rate = k1_851 * S0YPHAB_1_2 - k2_851 * S0YPeHAB_1_2
   with k1_851 = 1.2e+06, k2_851 = 5e+08
852. R2_1_2: S0YpPHAB_1_2 [compartment_1_2] <=> S0YpPeHAB_1_2 [compartment_1_2]
   rate = k1_852 * S0YpPHAB_1_2 - k2_852 * S0YpPeHAB_1_2
   with k1_852 = 1.2e+06, k2_852 = 5e+08
853. R3_1_2: iS0YpPHAB_1_2 [compartment_1_2] <=> iS0YpPeHAB_1_2 [compartment_1_2]
   rate = k1_853 * iS0YpPHAB_1_2 - k2_853 * iS0YpPeHAB_1_2
   with k1_853 = 1.2e+06, k2_853 = 5e+08
854. R4_1_2: S1YPHAB_1_2 [compartment_1_2] <=> S1YPeHAB_1_2 [compartment_1_2]
   rate = k1_854 * S1YPHAB_1_2 - k2_854 * S1YPeHAB_1_2
   with k1_854 = 1.2e+06, k2_854 = 5e+08
855. R5_1_2: S1YpPHAB_1_2 [compartment_1_2] <=> S1YpPeHAB_1_2 [compartment_1_2]
   rate = k1_855 * S1YpPHAB_1_2 - k2_855 * S1YpPeHAB_1_2
   with k1_855 = 1.2e+06, k2_855 = 5e+08
856. R6_1_2: iS1YpPHAB_1_2 [compartment_1_2] <=> iS1YpPeHAB_1_2 [compartment_1_2]
   rate = k1_856 * iS1YpPHAB_1_2 - k2_856 * iS1YpPeHAB_1_2
   with k1_856 = 1.2e+06, k2_856 = 5e+08
857. R7_1_2: S2YPHAB_1_2 [compartment_1_2] <=> S2YPeHAB_1_2 [compartment_1_2]
   rate = k1_857 * S2YPHAB_1_2 - k2_857 * S2YPeHAB_1_2
   with k1_857 = 1.2e+06, k2_857 = 5e+08
858. R8_1_2: S2YpPHAB_1_2 [compartment_1_2] <=> S2YpPeHAB_1_2 [compartment_1_2]
   rate = k1_858 * S2YpPHAB_1_2 - k2_858 * S2YpPeHAB_1_2
   with k1_858 = 1.2e+06, k2_858 = 5e+08
859. R9_1_2: iS2YpPHAB_1_2 [compartment_1_2] <=> iS2YpPeHAB_1_2 [compartment_1_2]
   rate = k1_859 * iS2YpPHAB_1_2 - k2_859 * iS2YpPeHAB_1_2
   with k1_859 = 1.2e+06, k2_859 = 5e+08
860. R10_1_2: S3YPHAB_1_2 [compartment_1_2] <=> S3YPeHAB_1_2 [compartment_1_2]
   rate = k1_860 * S3YPHAB_1_2 - k2_860 * S3YPeHAB_1_2
   with k1_860 = 1.2e+06, k2_860 = 5e+08
861. R11_1_2: S3YpPHAB_1_2 [compartment_1_2] <=> S3YpPeHAB_1_2 [compartment_1_2]
   rate = k1_861 * S3YpPHAB_1_2 - k2_861 * S3YpPeHAB_1_2
   with k1_861 = 1.2e+06, k2_861 = 5e+08